Reaction: NADP+ + Tetrahydrobiopterin <-> H+ + NADPH + 6-Lactoyl-5,6,7,8-tetrahydropterin (SABIO-RK)